TRAIP as a key prognostic DEG between CTCs and metastatic lesions in osteosarcoma
TRAIP modulates the IGFBP3/AKT pathway to enhance the invasion and proliferation of osteosarcoma by promoting KANK1 degradation. Mi Li, et al. Cell Death Dis. 2021 Aug;12(8):767. PMC8339131, F8

TRAIP targets KANK1 for degradation, activating the IGFBP3/AKT signaling pathway and promoting osteosarcoma cell proliferation and invasion.

Automatic matches of the figure's words to Homo sapiens gene names (unchecked): TRAIP, KANK1, IGFBP3
Automatic matches of the figure's words to Mus musculus gene names (unchecked): Traip, Kank1, Igfbp3
